Text mining of the figure suggests these Homo sapiens genes: CCL2, CCL5, CCL8, CSF3, CXCL2, FAS, HMGB1, ICAM1, IFNG, IGFBP2, IGFBP4, IRF1, PAPPA, MMP9, MMP12, MMP13, NFKB1, VCAM1, SERPINE1, SERPINB2, TNF, MTOR, CSF2, VEGFA, INHBA, CCL7, CSF1, IGFBP3, IL1A, MMP3, GATA4, PARP1, CDK2

Caption: Spectrum of changes in a senescent cell. DNA damage response (DDR) is one of the key inducers of cellular senescence, and if the DNA damage is in the telomere sites, this drives the cell towards a senescent state which has several characteristics, also acting as sustainers or inducers of the senescent state of the cell. Telomere shortening or damage driven DDR initiates the p16Ink4a or p21 driven pathways which block the cyclin D, cyclin dependent kinase (CDK)2/4/6, and cyclin E to thereby stabilizing the retinoblastoma (Rb) protein, allowing the cell to enter the arrest phase. Activation of nuclear factor kappa B (NF-кB) through indirect activation of PARP1, GATA4, p38/ mechanistic target of rapamycin (MTOR), or Janus Kinase/Signal Transducer and Activator of Transcription (JAK/STAT) pathways activate the transcription of senescence associated secretory phenotype (SASP) genes. Proteostasis, either by impairment in the ubiquitin proteasome system or the autophagy pathway, allows aggregation of unwanted proteins, contributing to senescent profile of the cell. Mitochondrial dysfunction, including changes in the mitochondrial DNA, increased reactive oxygen species (ROS) and altered autophagy of the mitochondrial compartments, contributing to the overall stressed environment leading to senescence. Chemokines, interleukins, and matrix modifying enzymes form the bulk of the proinflammatory SASP genes which may work in an autocrine, paracrine, or endocrine manner. The list of SASP proteins was generated based on their expression in enriched bone cells. SASP abbreviations—TRF2: telomeric repeat binding factor (TRF), Ccl: C-C motif chemokine ligand, Csf: colony-stimulating factor, Cxcl: chemokine (C-X-C motif) ligand, HMGB1: high mobility group box 1, Icam1: intercellular adhesion molecule 1, Ifng: interferon gamma, Igfbp: Insulin-like growth factor binding proteins, Il: Interleukin, Irf1: Interferon Regulatory Factor 1, Mmp: Matrix metallopeptidase, Pappa: pregnancy-associated plasma protein A, TNF: Tumor necrosis factor, Vcam1: Vascular Cell Adhesion Molecule 1.
Paper: Skeletal Aging and Osteoporosis: Mechanisms and Therapeutics. Abhishek Chandra, et al. Int J Mol Sci. 2021 Apr;22(7):3553. PMC8037620, F1
Pathway figure: Spectrum of changes in a senescent cell
